Curated chemical-gene interactions, Comparative Toxicogenomics Database
Organism: organism not stated

Interactions in context:
- the compound binds to and results in decreased activity of HTR4 protein (PMID 11888554, 15115163, 18948374)

Compound: GR 113808 (MeSH C082871)
